kynureninase KynU (kynU, PA2080)

Organism: Pseudomonas aeruginosa PAO1
Location: Cytoplasmic
General function: tryptophan catabolic process to kynurenine, tryptophan catabolic process, NAD biosynthetic process, metabolic process
Specific function: pyridoxal phosphate binding, kynureninase activity, catalytic activity